Organism: Polaromonas naphthalenivorans (strain CJ2)

Sub-pathway: L-threonine from L-aspartate
Step 4 of 5: Homoserine kinase, gene thrB (Pnap_1476), UniProt A1VMB2, EC 2.7.1.39
  L-homoserine + ATP = O-phospho-L-homoserine + ADP + H(+) [RHEA:13985]
  Evidence for the pathway: by sequence model

Pathway: L-threonine biosynthesis (amino-acid biosynthesis) in Polaromonas naphthalenivorans (strain CJ2).
